MNXR198611: Branched-chain-amino-acid transaminase, chloroplast

Reaction: 3-methyl-2-oxopentanoate + L-glutamate = 2-oxoglutarate + L-isoleucine
Mass and charge balanced.
Compounds:
- 3-methyl-2-oxopentanoate (MNXM1363844; chebi:28654), C6H9O3, charge -1, SMILES CCC(C)C(=O)C(=O)[O-]
- L-glutamate (MNXM741173; chebi:29985), C5H8NO4, charge -1, SMILES [NH3+][C@@H](CCC(=O)[O-])C(=O)[O-]
- 2-oxoglutarate (MNXM1368744; chebi:16810), C5H4O5, charge -2, SMILES O=C([O-])CCC(=O)C(=O)[O-]
- L-isoleucine (MNXM728337; chebi:58045), C6H13NO2, charge 0, SMILES CC[C@H](C)[C@H]([NH3+])C(=O)[O-]
EC numbers: 2.6.1.42 (branched-chain-amino-acid transaminase)

The same reaction in each source database:
- BiGG BCTAh (Branched-chain-amino-acid transaminase, chloroplast): 2-Oxoglutarate + L-Isoleucine = (S)-3-Methyl-2-oxopentanoate + L-Glutamate
- BiGG ILETA (Isoleucine transaminase): (S)-3-Methyl-2-oxopentanoate + L-Glutamate = 2-Oxoglutarate + L-Isoleucine
- BiGG ILETA2 (Branched-chain-amino-acid transaminase): 2-Oxoglutarate + L-Isoleucine = (S)-3-Methyl-2-oxopentanoate + L-Glutamate
- BiGG ILETAm (Isoleucine transaminase mitochondrial): (S)-3-Methyl-2-oxopentanoate + L-Glutamate = 2-Oxoglutarate + L-Isoleucine
- SABIO-RK 2171: L-Isoleucine + 2-Oxoglutarate = L-Glutamate + 3-Methyl-2-oxopentanoate
- ModelSEED rxn31232 (branched-chain amino acid aminotransferase; R_R02198_c): 2-Oxoglutarate + L-Isoleucine = L-Glutamate + 3-Methyl-2-oxopentanoate
